trichostatin A
Rattus norvegicus, Comparative Toxicogenomics Database, MeSH C012589

Trichostatin A results in increased expression of mRNA:
- Madd, Map2k6, Rab3a, Rab3d, Rims3, Stx1a, Stx2, Stxbp1 (PMID 23558232)
- Bmp2, Bmp4, Dspp (PMID 23562654)
- Add3, Akap12 (PMID 12445420)
- Bdnf (PMID 19476549)
- Gfap (PMID 19360904)
- Klf4 (PMID 19729022)
- Slc1a2 (PMID 24469401)
- Slc6a3 (PMID 28743636)
- Ucp2 (PMID 12588052)

Trichostatin A results in decreased expression of mRNA:
- Bak1, Bcl2l1, Camk2a, Capn1, Capn2, Casp12, Casp4, Casp7, Cebpd, Ltbr, Stat6, Tnfrsf11b, Tnfrsf1a, Tp53 (PMID 23558232)
- Actr3 (PMID 12445420)

Trichostatin A results in decreased expression of protein:
- Acta2, Actr2, Actr3, Des, Rhoa (PMID 12445420)

Trichostatin A results in increased expression of protein:
- Gsn, Vim (PMID 12445420)
- Bmp2 (PMID 23562654)
- Gfap (PMID 19360904)

Trichostatin A results in increased activity of protein:
- Ggt1 (PMID 12030384)

Trichostatin A results in increased acetylation of protein:
- Hsp90aa1 (PMID 31778773)

Trichostatin A results in increased expression of protein modified form:
- Map1lc3b (PMID 29476062)

Trichostatin A affects the localization of protein:
- Ncor2 (PMID 15773917)

Trichostatin A affects the expression of mRNA:
- Nppa (PMID 19729022)

Trichostatin A results in decreased phosphorylation of protein:
- Rps6kb1 (PMID 29476062)

Trichostatin A results in decreased activity of protein:
- Tp53 (PMID 16426753)

Interactions in context:
- trichostatin A inhibits the reaction [Dexamethasone results in decreased expression of AGTR2 mRNA] (PMID 32791177)
- [Decitabine co-treated with trichostatin A] inhibits the reaction [[2-amino-1-methyl-6-phenylimidazo(4,5-b)pyridine results in increased methylation of ANGPTL4 promoter] which results in decreased expression of ANGPTL4 mRNA] (PMID 21489049, 21489049)
- trichostatin A inhibits the reaction [Benzene results in decreased expression of BCL2 mRNA] (PMID 21143203)
- BCL2L1 gene mutant form results in decreased susceptibility to trichostatin A (PMID 10970895)
- [trichostatin A co-treated with Serotonin] results in increased expression of BDNF mRNA (PMID 19360904)
- trichostatin A inhibits the reaction [Cisplatin results in decreased expression of CAMK2A mRNA] (PMID 23558232)
- trichostatin A inhibits the reaction [Cisplatin results in decreased expression of CAMK2B mRNA] (PMID 23558232)
- Chloroquine inhibits the reaction [trichostatin A inhibits the reaction [Cisplatin results in increased activity of CASP3 protein]] (PMID 29476062)
- trichostatin A inhibits the reaction [Cisplatin results in increased activity of CASP3 protein] (PMID 29476062)
- trichostatin A inhibits the reaction [potassium bromate results in increased expression of CDKN1A protein] (PMID 25015661)
- Cisplatin inhibits the reaction [trichostatin A results in decreased expression of CEBPD mRNA] (PMID 23558232)
- EP300 protein results in increased susceptibility to trichostatin A (PMID 12477714)
- Finasteride inhibits the reaction [trichostatin A results in increased expression of GFAP mRNA] (PMID 19360904)
- Finasteride inhibits the reaction [trichostatin A results in increased expression of GFAP protein] (PMID 19360904)
- trichostatin A inhibits the reaction [potassium bromate results in increased phosphorylation of H2AX protein] (PMID 25015661)
- trichostatin A inhibits the reaction [bisphenol A results in increased expression of HDAC2 protein] (PMID 34838597)
- trichostatin A promotes the reaction [manganese chloride results in increased expression of HMOX1 mRNA] (PMID 29054681)
- trichostatin A promotes the reaction [manganese chloride results in increased expression of HMOX1 protein] (PMID 29054681)
- trichostatin A inhibits the reaction [HSP90AA1 protein binds to NR3C1 protein] (PMID 31778773)
- trichostatin A inhibits the reaction [Dexamethasone inhibits the reaction [Glucose results in increased secretion of INS1 protein]] (PMID 31778773)
- trichostatin A inhibits the reaction [Corticosterone results in decreased expression of KLF4 mRNA] (PMID 31306741)
- trichostatin A inhibits the reaction [Corticosterone results in decreased expression of KLF4 protein] (PMID 31306741)
- Chloroquine promotes the reaction [trichostatin A results in increased expression of MAP1LC3B protein modified form] (PMID 29476062)
- trichostatin A inhibits the reaction [Cisplatin results in decreased expression of MAP2K6 mRNA] (PMID 23558232)
- trichostatin A inhibits the reaction [Phenylephrine results in increased expression of MYH7 mRNA] (PMID 15593114)
- [manganese chloride results in increased susceptibility to trichostatin A] which results in increased expression of NFE2L2 mRNA (PMID 29054681)
- trichostatin A promotes the reaction [manganese chloride results in increased expression of and results in increased activity of NFE2L2 protein] (PMID 29054681)
- trichostatin A inhibits the reaction [Lead results in decreased expression of NOTCH2 mRNA] (PMID 29301062)
- trichostatin A inhibits the reaction [Corticosterone results in decreased expression of NPHS1 mRNA] (PMID 31306741)
- trichostatin A inhibits the reaction [Corticosterone results in decreased expression of NPHS1 protein] (PMID 31306741)
- trichostatin A inhibits the reaction [Phenylephrine results in increased expression of NPPA mRNA] (PMID 19729022, 25341891)
- trichostatin A inhibits the reaction [Dexamethasone results in increased expression of NPY mRNA] (PMID 31778773)
- trichostatin A inhibits the reaction [Dexamethasone affects the localization of NR3C1 protein] (PMID 31778773)
- trichostatin A inhibits the reaction [Phenylephrine results in decreased expression of NUP62 protein] (PMID 25341891)
- trichostatin A inhibits the reaction [Cisplatin results in decreased expression of RAB3B mRNA] (PMID 23558232)
- trichostatin A inhibits the reaction [Phenylephrine affects the localization of and affects the expression of RANBP1 protein] (PMID 25341891)
- trichostatin A promotes the reaction [Alitretinoin results in increased activity of RARA protein] (PMID 15773917)
- trichostatin A promotes the reaction [Cisplatin results in decreased phosphorylation of RPS6KB1 protein] (PMID 29476062)
- trichostatin A inhibits the reaction [bisphenol A results in decreased expression of SLC12A5 mRNA] (PMID 23440186)
- trichostatin A inhibits the reaction [Cisplatin results in decreased expression of SLC17A7 mRNA] (PMID 23558232)
- trichostatin A inhibits the reaction [Manganese results in decreased expression of SLC1A2 mRNA] (PMID 24469401)
- trichostatin A inhibits the reaction [Cisplatin results in decreased expression of SNAP25 mRNA] (PMID 23558232)
- trichostatin A inhibits the reaction [Dexamethasone results in increased expression of SSTR3 mRNA] (PMID 31778773)
- trichostatin A inhibits the reaction [Cisplatin results in decreased expression of SYN2 mRNA] (PMID 23558232)
- trichostatin A inhibits the reaction [Cisplatin results in decreased expression of SYP mRNA] (PMID 23558232)
- trichostatin A inhibits the reaction [Cisplatin results in decreased expression of SYT2 mRNA] (PMID 23558232)

Effects on cell and tissue processes:
- trichostatin A results in increased actin filament reorganization, in Hepatic Stellate Cells, Cells, Cultured (PMID 12445420)
- trichostatin A promotes the reaction [Cisplatin results in increased activation of protein kinase activity], in Kidney Tubules, Proximal, Epithelial Cells, Cell Line (PMID 29476062)
- trichostatin A promotes the reaction [[Cisplatin results in increased activation of protein kinase activity] which results in increased AMP-activated protein kinase activity], in Kidney Tubules, Proximal, Epithelial Cells, Cell Line (PMID 29476062)
- trichostatin A results in increased activation of protein kinase activity, in Kidney Tubules, Proximal, Epithelial Cells, Cell Line (PMID 29476062)
- [trichostatin A results in increased activation of protein kinase activity] which results in increased AMP-activated protein kinase activity, in Kidney Tubules, Proximal, Epithelial Cells, Cell Line (PMID 29476062)
- Chloroquine inhibits the reaction [trichostatin A inhibits the reaction [Cisplatin results in increased apoptotic nuclear changes]], in Kidney Tubules, Proximal, Epithelial Cells, Cell Line (PMID 29476062)
- trichostatin A inhibits the reaction [Cisplatin results in increased apoptotic nuclear changes], in Kidney Tubules, Proximal, Epithelial Cells, Cell Line (PMID 29476062)
- Dexamethasone inhibits the reaction [trichostatin A results in increased apoptotic process], in Thymus Gland, Cells, Cultured (PMID 10453071)
- trichostatin A inhibits the reaction [Dexamethasone results in increased apoptotic process], in Thymus Gland, Cells, Cultured (PMID 10453071)
- trichostatin A inhibits the reaction [Tolbutamide promotes the reaction [Oxygen deficiency results in increased apoptotic process]], in Hippocampus, Neurons, Cells, Cultured (PMID 16426753)
- trichostatin A results in increased apoptotic process, in Thymus Gland, Cells, Cultured (PMID 10453071)
- trichostatin A results in increased apoptotic process, in Kidney Tubules, Proximal, Cell Line (PMID 18310471)
- trichostatin A results in increased cell death, in Kidney, Cells (PMID 27543423)
- trichostatin A results in increased cell differentiation, in Incisor, Dental Pulp, Cells, Cultured (PMID 23562654)
- trichostatin A results in decreased cell growth, in Incisor, Dental Pulp, Cells, Cultured (PMID 23562654)
- trichostatin A results in decreased cell population proliferation, in Kidney, Cells (PMID 27543423)
- trichostatin A inhibits the reaction [bisphenol A inhibits the reaction [[NGF protein results in increased neuron projection development] which results in increased dendritic branch]], in PC12 Cells (PMID 34838597)
- trichostatin A inhibits the reaction [manganese chloride affects glutathione metabolic process], in PC12 Cells (PMID 29054681)
- trichostatin A inhibits the reaction [[manganese chloride affects glutathione metabolic process] which results in decreased abundance of Glutathione], in PC12 Cells (PMID 29054681)
- trichostatin A inhibits the reaction [Clioquinol results in decreased histone H3 acetylation], in PC12 Cells (PMID 25758465)
- trichostatin A results in increased histone H3 acetylation, in Astrocytes, Cells, Cultured (PMID 23378038)
- trichostatin A inhibits the reaction [Nicotine results in decreased histone H3-K14 acetylation], in Fetus, Chondrocytes, Cells, Cultured (PMID 34245815)
- trichostatin A inhibits the reaction [Nicotine results in decreased histone H3-K9 acetylation], in Fetus, Chondrocytes, Cells, Cultured (PMID 34245815)
- trichostatin A inhibits the reaction [manganese chloride results in increased negative regulation of cell population proliferation], in PC12 Cells (PMID 29155171)
- trichostatin A results in increased negative regulation of histone deacetylase activity, in Insulin-Secreting Cells, Cell Line, Tumor (PMID 32791177)
- trichostatin A results in increased negative regulation of histone deacetylase activity, in Lung, Macrophages, Alveolar (PMID 33971176)
- trichostatin A inhibits the reaction [Dexamethasone results in increased negative regulation of histone H3-K27 acetylation], in Insulin-Secreting Cells, Cell Line, Tumor (PMID 32791177)
- trichostatin A inhibits the reaction [[lead acetate results in increased abundance of Lead] which results in decreased neuron projection], in PC12 Cells (PMID 33080273)
- trichostatin A inhibits the reaction [[lead acetate results in increased abundance of Lead] which results in decreased neuron projection development], in PC12 Cells (PMID 33080273)
- trichostatin A inhibits the reaction [Lead results in decreased neuron projection development], in PC12 Cells (PMID 29301062)
- trichostatin A inhibits the reaction [Clioquinol inhibits the reaction [NGF protein results in increased neuron projection extension]], in PC12 Cells (PMID 25758465)
- trichostatin A inhibits the reaction [manganese chloride results in increased positive regulation of apoptotic process], in PC12 Cells (PMID 29155171)
- trichostatin A promotes the reaction [Cisplatin results in increased positive regulation of autophagosome assembly], in Kidney Tubules, Proximal, Epithelial Cells, Cell Line (PMID 29476062)
- trichostatin A results in increased positive regulation of autophagosome assembly, in Kidney Tubules, Proximal, Epithelial Cells, Cell Line (PMID 29476062)
- trichostatin A promotes the reaction [Cisplatin results in increased positive regulation of autophagosome maturation], in Kidney Tubules, Proximal, Epithelial Cells, Cell Line (PMID 29476062)
- trichostatin A results in increased positive regulation of autophagosome maturation, in Kidney Tubules, Proximal, Epithelial Cells, Cell Line (PMID 29476062)
- trichostatin A inhibits the reaction [Clioquinol results in increased positive regulation of cell death], in PC12 Cells (PMID 25758465)
- trichostatin A promotes the reaction [potassium bromate results in increased positive regulation of cell death], in Kidney, Cell Line (PMID 25015661)
- trichostatin A results in increased positive regulation of cell death, in Dopaminergic Neurons, Cell Line (PMID 28743636)
- trichostatin A results in increased positive regulation of histone H3-K9 acetylation, in Kidney, Epithelial Cells, Cell Line (PMID 26208285)
- trichostatin A inhibits the reaction [manganese chloride results in increased positive regulation of reactive oxygen species biosynthetic process], in PC12 Cells (PMID 29054681)
- trichostatin A inhibits the reaction [[Dexamethasone affects protein import into nucleus] which results in increased import of NR3C1 protein], in Pancreas, Cell Line, Tumor (PMID 31778773)
- trichostatin A inhibits the reaction [Phenylephrine results in decreased protein import into nucleus], in Myocytes, Cardiac, Cells, Cultured (PMID 25341891)
- trichostatin A inhibits the reaction [Phenylephrine affects regulation of cell size], in Myocytes, Cardiac, Cells, Cultured (PMID 25341891)
- trichostatin A inhibits the reaction [Phenylephrine affects regulation of nucleus size], in Myocytes, Cardiac, Cells, Cultured (PMID 25341891)
- trichostatin A results in decreased wound healing, spreading of cells, in Hepatic Stellate Cells, Cells, Cultured (PMID 12445420)
